tri-methyl lignoceric acid (cpd16037) in ModelSEED biochemistry

formula C28H55O2, charge -1, mass 423.0

Synonyms: tetra-methyl-lignoceric-acid

BiGG tamlgnc, tmlgnc

Formed in:
- 2 NADPH + 3 H+ + D-methylmalonyl-CoA + di-methyl behenic acid <=> H2O + 2 NADP + CoA + CO2 + tri-methyl lignoceric acid (rxn10712)
- 2 NADPH + 3 H+ + D-methylmalonyl-CoA + tri-methyl behenic acid <=> H2O + 2 NADP + CoA + CO2 + tri-methyl lignoceric acid (rxn10766)
Consumed in:
- TRHL + 2 ocdca + tri-methyl lignoceric acid <=> 3 H2O + tri-acyl trehalose (rxn10680)
- 2 NADPH + 3 H+ + D-methylmalonyl-CoA + tri-methyl lignoceric acid <=> H2O + 2 NADP + CoA + CO2 + penta-methyl hexacosanoate (rxn10717)
- TRHL + ocdca + 4 tri-methyl lignoceric acid <=> 5 H2O + penta-acyl trehalose (rxn10736)
- 2 NADPH + 3 H+ + D-methylmalonyl-CoA + tri-methyl lignoceric acid <=> H2O + 2 NADP + CoA + CO2 + tetra-methyl hexacosanoate (rxn10739)